Reaction: N-acetyl-alpha-D-galactosamine + (Gal)2(GlcNAc)1(S)1 = (Gal)2(GlcNAc)2(S)2 + H2O
Not balanced or not checked.
Compounds:
- N-acetyl-alpha-D-galactosamine (MNXM1105934; chebi:40356), C8H15NO6, charge 0, SMILES CC(=O)N[C@@H]1[C@@H](O)[C@@H](O)[C@@H](CO)O[C@@H]1O
- (Gal)2(GlcNAc)1(S)1 (MNXM174016; seedM:cpd21662)
- (Gal)2(GlcNAc)2(S)2 (MNXM174018; seedM:cpd21646)
- H2O (WATER; mnx:WATER), H2O, charge 0, SMILES [H]O[H]

The same reaction in each source database:
- ModelSEED: H2O + (Gal)2(GlcNAc)2(S)2 = N-Acetyl-D-chondrosamine + (Gal)2(GlcNAc)1(S)1

Names: R_R07810_c

Source identifiers: ModelSEED rxn31534
MetaNetX MNXR179871
